Relations of Homo sapiens CLC in Recon X, through Pathway Commons
These relations were computed from reaction records, so a cited paper may support only one of the underlying steps.

CLC catalyses a step that follows the step catalysed by LRAT [PMID 1503811, 9430701, 14596594, 15474300]; PLA2G2A [PMID 9272153, 9417066, 9430701].
CLC controls consumption of lysophosphatidylcholine [PMID 9430701].
CLC controls production of choline alfoscerate [PMID 9430701].